Regulon: T-box(Asp) regulon
Species: Lactobacillus fermentum IFO 3956
Database: RegPrecise 3
Biological process: Amino acid metabolism
Effector: Asp-tRNA
Regulator family: RF00230
Regulog: T-box(Asp) - Lactobacillaceae
Regulator type: RNA regulatory element
Size: 2 genes in 1 operons
Method: comparative genomics reconstruction; positions are relative to the first gene's start codon

Regulated operons:
- hisS-aspS. Element: GACTGTCAATGAAAA... at -221 (score 52). Genes: hisS (LAF_0832): Histidyl-tRNA synthetase (EC 6.1.1.21); aspS (LAF_0833): Aspartyl-tRNA synthetase (EC 6.1.1.12).
